Glutamine, Glutamate, Aspartate and Asparagine Biosynthesis

A scenario is the conversion of a defined substrate into a defined product. Each reaction list is pooled over the scenarios named above it and their alternative paths, so a single conversion may use only some of its reactions.

Scenarios: Aspartate to Asparagine (2 paths); Fumarate to Aspartate; Oxaloacetate to Aspartate; Oxoglutarate to Glutamate (3 paths)
  NADP + 2 L-Glutamate <=> NADPH + 2-Oxoglutarate + L-Glutamine + H+ (EC 1.4.1.13)
  H2O + L-Glutamine => NH3 + L-Glutamate (EC 3.5.1.2, 3.5.1.38, 6.3.5.4)
  H2O + NAD + L-Glutamate <=> NADH + NH3 + 2-Oxoglutarate + H+ (EC 1.4.1.2, 1.4.1.3, 1.4.1.4)
  2-Oxoglutarate + L-Aspartate <=> L-Glutamate + Oxaloacetate (EC 2.6.1.1)
  H2O + NADP + L-Glutamate <=> NADPH + NH3 + 2-Oxoglutarate + H+ (EC 1.4.1.3, 1.4.1.4)
  ATP + NH3 + L-Glutamate <=> ADP + Phosphate + L-Glutamine + H+ (EC 6.3.1.2)
  H2O + ATP + L-Aspartate + L-Glutamine <=> PPi + AMP + L-Glutamate + H+ + L-Asparagine (EC 6.3.5.4)
  L-Glutamate <=> D-Glutamate (EC 5.1.1.3)
  ATP + NH3 + L-Aspartate <=> PPi + AMP + H+ + L-Asparagine (EC 6.3.1.1, 6.3.5.4)
  H2O + L-Asparagine <=> NH3 + L-Aspartate (EC 3.5.1.1, 3.5.1.38)
  L-Aspartate <=> NH3 + Fumarate (EC 3.5.1.38, 4.3.1.1)
  2 L-Glutamate + 2 Oxidizedferredoxin <=> 2-Oxoglutarate + L-Glutamine + 2 H+ + 2 Reducedferredoxin (EC 1.4.7.1)

Scenario: Glutamate racemase
  NADP + 2 L-Glutamate <=> NADPH + 2-Oxoglutarate + L-Glutamine + H+ (EC 1.4.1.13)
  2-Oxoglutarate + L-Aspartate <=> L-Glutamate + Oxaloacetate (EC 2.6.1.1)
  H2O + NAD + L-Glutamate <=> NADH + NH3 + 2-Oxoglutarate + H+ (EC 1.4.1.2, 1.4.1.3, 1.4.1.4)
  H2O + NADP + L-Glutamate <=> NADPH + NH3 + 2-Oxoglutarate + H+ (EC 1.4.1.3, 1.4.1.4)
  L-Glutamate <=> D-Glutamate (EC 5.1.1.3)
  ATP + NH3 + L-Aspartate <=> PPi + AMP + H+ + L-Asparagine (EC 6.3.1.1, 6.3.5.4)
  H2O + L-Asparagine <=> NH3 + L-Aspartate (EC 3.5.1.1, 3.5.1.38)
  L-Aspartate <=> NH3 + Fumarate (EC 3.5.1.38, 4.3.1.1)
  H2O + ATP + L-Aspartate + L-Glutamine <=> PPi + AMP + L-Glutamate + H+ + L-Asparagine (EC 6.3.5.4)
  2 L-Glutamate + 2 Oxidizedferredoxin <=> 2-Oxoglutarate + L-Glutamine + 2 H+ + 2 Reducedferredoxin (EC 1.4.7.1)

Scenarios: Glutamate to Glutamine (paths 1, 2); Glutamine to Glutamate (6 paths)
  NADP + 2 L-Glutamate <=> NADPH + 2-Oxoglutarate + L-Glutamine + H+ (EC 1.4.1.13)
  H2O + L-Glutamine => NH3 + L-Glutamate (EC 3.5.1.2, 3.5.1.38, 6.3.5.4)
  ATP + NH3 + L-Glutamate <=> ADP + Phosphate + L-Glutamine + H+ (EC 6.3.1.2)
  H2O + ATP + L-Aspartate + L-Glutamine <=> PPi + AMP + L-Glutamate + H+ + L-Asparagine (EC 6.3.5.4)
  L-Glutamate <=> D-Glutamate (EC 5.1.1.3)
  ATP + NH3 + L-Aspartate <=> PPi + AMP + H+ + L-Asparagine (EC 6.3.1.1, 6.3.5.4)
  H2O + L-Asparagine <=> NH3 + L-Aspartate (EC 3.5.1.1, 3.5.1.38)
  L-Aspartate <=> NH3 + Fumarate (EC 3.5.1.38, 4.3.1.1)
  2 L-Glutamate + 2 Oxidizedferredoxin <=> 2-Oxoglutarate + L-Glutamine + 2 H+ + 2 Reducedferredoxin (EC 1.4.7.1)

Scenario: Glutamate to Glutamine (path 3)
  ATP + NH3 + L-Glutamate <=> ADP + Phosphate + L-Glutamine + H+ (EC 6.3.1.2)
  H2O + L-Glutamine => NH3 + L-Glutamate (EC 3.5.1.2, 3.5.1.38, 6.3.5.4)
  L-Glutamate <=> D-Glutamate (EC 5.1.1.3)
  ATP + NH3 + L-Aspartate <=> PPi + AMP + H+ + L-Asparagine (EC 6.3.1.1, 6.3.5.4)
  H2O + L-Asparagine <=> NH3 + L-Aspartate (EC 3.5.1.1, 3.5.1.38)
  L-Aspartate <=> NH3 + Fumarate (EC 3.5.1.38, 4.3.1.1)
  H2O + ATP + L-Aspartate + L-Glutamine <=> PPi + AMP + L-Glutamate + H+ + L-Asparagine (EC 6.3.5.4)

Scenario: Glutamate to Glutamine (path 4)
  ATP + NH3 + L-Glutamate <=> ADP + Phosphate + L-Glutamine + H+ (EC 6.3.1.2)
  L-Glutamate <=> D-Glutamate (EC 5.1.1.3)
  ATP + NH3 + L-Aspartate <=> PPi + AMP + H+ + L-Asparagine (EC 6.3.1.1, 6.3.5.4)
  H2O + L-Asparagine <=> NH3 + L-Aspartate (EC 3.5.1.1, 3.5.1.38)

Scenario: Glutamate to Glutamine (path 5)
  NADP + 2 L-Glutamate <=> NADPH + 2-Oxoglutarate + L-Glutamine + H+ (EC 1.4.1.13)
  H2O + L-Glutamine => NH3 + L-Glutamate (EC 3.5.1.2, 3.5.1.38, 6.3.5.4)
  ATP + NH3 + L-Glutamate <=> ADP + Phosphate + L-Glutamine + H+ (EC 6.3.1.2)
  L-Glutamate <=> D-Glutamate (EC 5.1.1.3)
  ATP + NH3 + L-Aspartate <=> PPi + AMP + H+ + L-Asparagine (EC 6.3.1.1, 6.3.5.4)
  H2O + L-Asparagine <=> NH3 + L-Aspartate (EC 3.5.1.1, 3.5.1.38)